Bmp5 (MGI:MGI:88181)
Organism: Mus musculus
Type: Gene Ontology causal activity model

Annotated activities:
- Bmp5 has BMP receptor binding [PMID 7811286]
- Bmp5 acts causally upstream of or within ear development [PMID 26234751]
- Bmp5 acts causally upstream of or within pattern specification process [PMID 1339316]
- Bmp5 acts causally upstream of or within male genitalia development (results in development of os penis) [PMID 9664685]
- Bmp5 acts causally upstream of or within anterior head development [PMID 26234751]
- Bmp5 acts causally upstream of or within skeletal system development [PMID 1339316]
- Bmp5 has protein binding; input Chrdl2 [PMID 14660436]